L-arginine biosynthesis in Cereibacter sphaeroides (strain KD131 / KCTC 12085) (Rhodobacter sphaeroides)

Class: Amino-acid biosynthesis

Sub-pathway: L-arginine from L-ornithine and carbamoyl phosphate
Step 2 of 3: Argininosuccinate synthase, gene argG (RSKD131_2610), UniProt B9KPT5, EC 6.3.4.5
  L-citrulline + L-aspartate + ATP = 2-(N(omega)-L-arginino)succinate + AMP + diphosphate + H(+) [RHEA:10932]
  Location: Cytoplasm
  Evidence for the pathway: by sequence model

Sub-pathway: N(2)-acetyl-L-ornithine from L-glutamate
Step 2 of 4: Acetylglutamate kinase, gene argB (RSKD131_2462), UniProt B9KP00, EC 2.7.2.8
  N-acetyl-L-glutamate + ATP = N-acetyl-L-glutamyl 5-phosphate + ADP [RHEA:14629]
  Location: Cytoplasm
  Function: Catalyzes the ATP-dependent phosphorylation of N-acetyl-L-glutamate.
  Evidence for the pathway: by sequence model
Step 3 of 4: N-acetyl-gamma-glutamyl-phosphate reductase, gene argC (RSKD131_1266), UniProt B9KSY0, EC 1.2.1.38
  N-acetyl-L-glutamate 5-semialdehyde + phosphate + NADP(+) = N-acetyl-L-glutamyl 5-phosphate + NADPH + H(+) [RHEA:21588]
  Location: Cytoplasm
  Function: Catalyzes the NADPH-dependent reduction of N-acetyl-5-glutamyl phosphate to yield N-acetyl-L-glutamate 5-semialdehyde.
  Evidence for the pathway: by sequence model
